ITGB3: innate immunity interactions
Curated in InnateDB. Organism: Homo sapiens.

- CEACAM1 interacts with ITGB3 (physical association). coimmunoprecipitation, epithelial cell, colorectal adenocarcinoma cell line, PMID 11485912